microRNA: hsa-miR-3657
Species: Homo sapiens
Database: miRTarBase
Content: experimentally tested microRNA to target interactions; genes are those of the organism named

Weak evidence from HITS-CLIP, PMID 19536157 (2):
- ABCF2 (ATP binding cassette subfamily F member 2)
- BICD2 (BICD cargo adaptor 2)

Weak evidence from HITS-CLIP, PMID 23313552 (1):
E2F2

Weak evidence from HITS-CLIP, PMID 23824327 (12):
- CBY3 (chibby family member 3)
- CYLC2 (cylicin 2)
- GLP1R (glucagon like peptide 1 receptor)
- GPRC5A (G protein-coupled receptor class C group 5 member A)
- NNT (nicotinamide nucleotide transhydrogenase)
- POU5F1B (POU class 5 homeobox 1B)
- PRCP (prolylcarboxypeptidase)
- RABAC1 (Rab acceptor 1)
- SIX5 (SIX homeobox 5)
- SLC35A2 (solute carrier family 35 member A2)
- SPI1 (Spi-1 proto-oncogene)
- STOX2 (storkhead box 2)

Weak evidence from HITS-CLIP, PMID 24906430 (1):
MARCHF4

Weak evidence from HITS-CLIP, PMID 27418678 (1):
MTCL3

Weak evidence from HITS-CLIP, PMID 28735896 (1):
ECE1

Weak evidence from PAR-CLIP, PMID 20371350 (5):
EIF5, RACGAP1, SESN3, ZNF146, ZNF350

Weak evidence from PAR-CLIP, PMID 21572407 (1):
- NUP37 (nucleoporin 37)

Weak evidence from PAR-CLIP, PMID 22012620 (4):
- AHSA2P (activator of HSP90 ATPase homolog 2, pseudogene)
- C18orf32 (chromosome 18 open reading frame 32)
- SASH3 (SAM and SH3 domain containing 3)
- FADS6 (fatty acid desaturase 6)

Weak evidence from PAR-CLIP, PMID 23446348 (1):
- YWHAH (tyrosine 3-monooxygenase/tryptophan 5-monooxygenase activation protein eta)

Weak evidence from PAR-CLIP, PMID 23592263 (2):
NDUFA11 UBTF

Weak evidence from PAR-CLIP, PMID 24398324 (3):
EEF2 CEP135 TMEM94

Weak evidence from PAR-CLIP, PMID 26701625 (4):
AFMID, FOXK1, MNT, POLR2E

Weak evidence from PAR-CLIP, PMID 27292025 (3):
- DAD1 (defender against cell death 1)
- NSD2 (nuclear receptor binding SET domain protein 2)
- ZMIZ1 (zinc finger MIZ-type containing 1)
